chondroitin sulfate degradation I (bacterial) (MetaCyc pathway; reactions matched in BKMS-react)

- chondro-6-sulfatase (EC 3.1.6.10): 4-deoxy-beta-D-gluc-4-enuronosyl-(1->3)-N-acetyl-D-galactosamine 6-sulfate + H2O = 4-deoxy-beta-D-gluc-4-enuronosyl-(1->3)-N-acetyl-D-galactosamine + sulfate
   note: natural substrates
   ids: KEGG R03518; MetaCyc CHONDRO-6-SULFATASE-RXN; BRENDA BR15967
- chondro-4-sulfatase (EC 3.1.6.9): 4-deoxy-beta-D-gluc-4-enuronosyl-(1->3)-N-acetyl-D-galactosamine 4-sulfate + H2O = 4-deoxy-beta-D-gluc-4-enuronosyl-(1->3)-N-acetyl-D-galactosamine + sulfate
   note: natural substrates
   ids: KEGG R03517; MetaCyc CHONDRO-4-SULFATASE-RXN; BRENDA BR19202
- chondroitin-sulfate-ABC endolyase (EC 4.2.2.20); chondroitin-sulfate-ABC exolyase (EC 4.2.2.21); chondroitin AC lyase (EC 4.2.2.5): chondroitin 4-sulfate = 2-acetamido-2-deoxy-3-O-(beta-D-gluco-4-enepyranosyluronic acid)-4-O-sulfo-D-galactose
   note: natural substrates
   ids: MetaCyc 4.2.2.5-RXN; SABIO-RK 14367; BRENDA BS18789
- gellan tetrasaccharide unsaturated glucuronosyl hydrolase (EC 3.2.1.179); unsaturated chondroitin disaccharide hydrolase (EC 3.2.1.180): beta-D-4-deoxy-DELTA4-GlcAp-(1->3)-beta-D-GalNAc6S + H2O = 5-dehydro-4-deoxy-D-glucuronate + N-acetyl-beta-D-galactosamine-6-O-sulfate
   note: natural substrates
   ids: MetaCyc RXN-12177; BRENDA BR49494
- chondroitin-sulfate-ABC endolyase (EC 4.2.2.20); chondroitin-sulfate-ABC exolyase (EC 4.2.2.21); chondroitin AC lyase (EC 4.2.2.5): Chondroitin 6-sulfate <=> n 4-Deoxy-beta-D-gluc-4-enuronosyl-(1,3)-N-acetyl-D-galactosamine 6-sulfate
   note: natural substrates
   ids: MetaCyc RXN-11572; SABIO-RK 14368
- gellan tetrasaccharide unsaturated glucuronosyl hydrolase (EC 3.2.1.179): 4-deoxy-beta-D-gluc-4-enuronosyl-(1,3)-N-acetyl-D-galactosamine + H2O = 4-deoxy-L-threo-hex-4-enopyranuronate + N-acetyl-D-galactosamine
   note: natural substrates
   ids: MetaCyc RXN-12178
- chondroitin-sulfate-ABC exolyase (EC 4.2.2.21): chondroitin sulfate A = chondroitin sulfate A + 4-deoxy-beta-D-gluc-4-enuronosyl-(1,3)-N-acetyl-D-galactosamine 4-sulfate
   note: This reaction is defined as the exolytic cleavage of disaccharide residues from the non-reducing ends of both polymeric chondroitin sulfates and their oligosaccharide fragments.  Please note the diagram is for illustrative purposes only.  The enzyme degrades a variety of glycosaminoglycans of the |FRAME: Chondroitin-sulfates| and |FRAME: Dermatan-Sulfate| type.  Chondroitin sulfate, chondroitin-sulfate proteoglycan and dermatan sulfate are the best substrates but the enzyme can also act on |FRAME: Hyaluronan| at a much lower rate.  |FRAME: KERATAN-6-SULFATE "Keratan sulfate"|, |FRAME: Heparan-Sulfate| and |FRAME: HEPARIN| are not substrates.  The related enzyme |FRAME: 4.2.2.5-RXN "EC 4.2.2.20"| has the same substrate specificity but produces a mixture of Delta(4)-unsaturated oligosaccharides of different sizes that are ultimately degraded to Delta(4)-unsaturated tetra- and disaccharides |CITS: [9083041]|. Both enzymes act by the removal of a relatively acidic C-5 proton of the uronic acid followed by the elimination of a 4-linked hexosamine, resulting in the formation of an unsaturated C4-C5 bond on the hexuronic acid moiety of the products |CITS: [9083041][18992215]|.; natural substrates, polymer
   ids: MetaCyc 4.2.2.21-RXN
- chondroitin-sulfate-ABC exolyase (EC 4.2.2.21): chondroitin sulfate C = chondroitin sulfate C + 4-deoxy-beta-D-gluc-4-enuronosyl-(1,3)-N-acetyl--D-galactosamine 6-sulfate
   note: natural substrates, polymer
   ids: MetaCyc RXN-11615
Gene names in square brackets are Swiss-Prot proteins with that EC number.